Uroporphyrinogen-III C-methyltransferase (MET1, YKR069W, UniProt P36150); also called Urogen III methylase, SUMT, Uroporphyrinogen III methylase, UROM

Organism: Saccharomyces cerevisiae S288C
EC: 2.1.1.107
General function: Involved in methyltransferase activity
Specific function: Siroheme synthase involved in methionine biosynthesis

Reactions
Uroporphyrinogen III + S-Adenosylmethionine => Precorrin-2 + S-Adenosylhomocysteine + hydron

Pathways
Porphyrin and chlorophyll metabolism (ec00860)

Metabolites
precorrin-1; S-Adenosylhomocysteine; Uroporphyrinogen III; S-Adenosylmethionine; S-Adenosyl-L-methionine; hydron; Precorrin-2

Gene Ontology
Function: C-methyltransferase activity; uroporphyrin-III C-methyltransferase activity; catalytic activity; transferase activity; transferase activity, transferring one-carbon groups; methyltransferase activity
Process: oxidation reduction; heme biosynthetic process; siroheme biosynthetic process; tetrapyrrole metabolic process; porphyrin metabolic process; porphyrin biosynthetic process; metabolic process; nitrogen compound metabolic process

References
PMID 8196765, PMID 9003798, PMID 10051442, PMID 18407956